DTMP biosynthesis via salvage pathway in Shewanella pealeana (strain ATCC 700345 / ANG-SQ1)

Class: Pyrimidine metabolism

Sub-pathway: dTMP from thymine
Step 1 of 2: Thymidine phosphorylase, gene deoA (Spea_3047), UniProt A8H727, EC 2.4.2.4
  thymidine + phosphate = 2-deoxy-alpha-D-ribose 1-phosphate + thymine [RHEA:16037]
  Evidence for the pathway: by sequence model
